Data on one enzyme class from the literature (BRENDA) (part 3 of 4)
Reaction: AMP + sulfite + acceptor = adenylyl sulfate + reduced acceptor

Function:
- metabolism (APS reductase is a key enzyme involved in the pathways of sulfate reduction and sulfide oxidation in the biological sulfur cycle); Acidithiobacillus ferrooxidans [Zheng 2009]
- physiological function (coexpression of Escherichia coli aspartate kinase AKIII and Pseudomonas aeruginosa adenylylsulfate reductase in Medicago sativa. Compared to the wild-type alfalfa, the content of cysteine increases by 30% and that of methionine increases by 60%. A substantial increase in the abundance of essential amino acids, such as aspartate and lysine, is found. The total amino acid content and the forage biomass tested show no significant changes in the transgenic plants); Pseudomonas aeruginosa [Tong 2014]
- physiological function (formation of a physical complex between adenosyl phosphosulfate reductase Apr and quinone-interacting membrane-bound oxidoreductase Qmo); Desulfovibrio vulgaris, Oleidesulfovibrio alaskensis [Krumholz 2013]
- physiological function (key enzyme of the dissimilatory sulfate respiration); Archaeoglobus fulgidus [Lampreia 1991]
- physiological function (the enzyme catalyzes the first reductive step in the microbial sulfate reduction pathway); Desulfovibrio vulgaris [Sim 2019]
- physiological function (the enzyme catalyzes the terminal step in dissimilatory sulfate reduction); Desulfovibrio desulfuricans, Desulfovibrio vulgaris, Desulfovibrio piger, Desulfovibrio sp. 10, Desulfovibrio sp. TC2, Desulfotomaculum sp. TC3, Desulfomicrobium sp. TC4, Desulfomicrobium orale [Kushkevych 2020]

Expression:
- up-regulated (APR mRNA levels of all three isoforms increase 3fold in roots after 5 h of treatment with 150 mM NaCl. In mutants deficient in cytokinin and auxin, jasmonate, salicylate, or ethylene signaling APR mRNA levels are increased upon salt exposure similar to wild type plants, however, APR enzyme activity is not affected by salt in these plants. Signaling via gibberellic acid is essential for the increase in APR mRNA by salt treatment. Addition of 0.1 mM salicylate to the nutrient solution leads to an increase of mRNA levels of all three APR isoforms. 0.2 mM 1-aminocyclopropane carboxylic acid and 0.045 mM jasmonate increase accumulation of APR1 and APR3 transcripts, but do not affect the APR2 isoform.); Arabidopsis thaliana [Koprivova 2008]

Localisation:
- mitochondrial or cytoplasmic localization; Arabidopsis thaliana [Setya 1996]
- chloroplast (exclusively located in chloroplast); Arabidopsis sp. [Rotte 2000]
- chromatophore; Allochromatium vinosum [Schwenn 1979]
- cytoplasm; Desulfovibrio vulgaris, Megalodesulfovibrio gigas, Thermodesulfobacterium thermophilum [Kremer 1988, Odom 1981]
- cytoplasmic membrane (87% of the activity is located on the cytoplasmic side of the cytoplasmic membrane); Desulfovibrio vulgaris [Badziong 1980]
- spheroplast; Megalodesulfovibrio gigas [Odom 1981]

Source tissue:
- extracts of sulfite-grown cells have lower activity than extracts of sulfate-grown cells; Desulfovibrio vulgaris [Kobayashi 1975]
- cell suspension culture (axenic cell suspension culture); Catharanthus roseus [Prior 1999]
- leaf; Brassica juncea, Arabidopsis thaliana [Minglin 2005, Koprivova 2008]
- leaf (3fold decline in activity during development can be attributed to a reduction of enzyme during aging of individual leaves, the highest activity occurs in the youngest leaves and the lowest in fully expanded leaves); Arabidopsis sp. [Rotte 2000]
- root; Brassica juncea, Arabidopsis thaliana, Brassica oleracea [Minglin 2005, Lee 2005, Koralewska 2008, Koprivova 2008]
- shoot (APS reductase enhances strongly in the shoots of sulfate-deprived plants, and rapidly decreases again upon sulfate re-supply); Brassica oleracea [Koralewska 2008]

Variants:
- C129S (maximal velocity dropps to 50% of that of the wild-type enzyme); Lemna minor [Kopriva 2001]
- C139S (inactive mutant with no iron present); Pseudomonas aeruginosa [Kim 2004]
- C139S (no detectable activity); Pseudomonas aeruginosa, Brassica juncea [Kim 2005, Minglin 2005]
- C140S (3% activity of the wild type enzyme); Pseudomonas aeruginosa [Kim 2005]
- C140S (catalytic iron content is retained, but the mutant is inactive); Pseudomonas aeruginosa [Kim 2004]
- C140S (reduced activity compared to wild type enzyme); Brassica juncea [Minglin 2005]
- C140S (the mutation has a deleterious effect on the amount of iron associated with the enzyme, no detectable catalytic activity); Mycobacterium tuberculosis [Carroll 2005a]
- C141S (the mutation has a deleterious effect on the amount of iron associated with the enzyme, no detectable catalytic activity); Mycobacterium tuberculosis [Carroll 2005a]
- C165S (reduced activity compared to wild type enzyme); Ulva intestinalis [Kim 2006]
- C166S (reduced activity compared to wild type enzyme); Ulva intestinalis [Kim 2006]
- C223S (the mutation has a deleterious effect on the amount of iron associated with the enzyme, no detectable catalytic activity); Mycobacterium tuberculosis [Carroll 2005a]
- C226S (the mutation has a deleterious effect on the amount of iron associated with the enzyme, no detectable catalytic activity); Mycobacterium tuberculosis [Carroll 2005a]
- C228S (inactive mutant with no iron present); Pseudomonas aeruginosa [Kim 2004]
- C228S (no detectable activity); Pseudomonas aeruginosa [Kim 2005]
- C228S (reduced activity compared to wild type enzyme); Brassica juncea [Minglin 2005]
- C231S (inactive mutant with no iron present); Pseudomonas aeruginosa [Kim 2004]
- C231S (no detectable activity); Pseudomonas aeruginosa [Kim 2005]
- C231S (reduced activity compared to wild type enzyme); Brassica juncea [Minglin 2005]
- C248S (mutation completely abolishes enzyme activity); Lemna minor [Kopriva 2001]
- C249S (the mutation has a deleterious effect on the amount of iron associated with the enzyme, no detectable catalytic activity); Mycobacterium tuberculosis [Carroll 2005a]
- C249S (unreactive toward 4-vinylpyridine labelling); Mycobacterium tuberculosis [Carroll 2005b]
- C250S (reduced activity compared to wild type enzyme); Ulva intestinalis [Kim 2006]
- C256S (catalytic iron content is retained, but the mutant is inactive); Pseudomonas aeruginosa [Kim 2004]
- C256S (no detectable activity); Pseudomonas aeruginosa [Kim 2005]
- C256S (reduced activity compared to wild type enzyme); Brassica juncea [Minglin 2005]
- C257S (reduced activity compared to wild type enzyme); Ulva intestinalis [Kim 2006]
- C260S (reduced activity compared to wild type enzyme); Ulva intestinalis [Kim 2006]
- C285S (reduced activity compared to wild type enzyme); Ulva intestinalis [Kim 2006]
- C342S (reduced activity compared to wild type enzyme); Ulva intestinalis [Kim 2006]
- C345S (reduced activity compared to wild type enzyme); Ulva intestinalis [Kim 2006]
- C59S (the mutation has a deleterious effect on the amount of iron associated with the enzyme, low catalytic activity); Mycobacterium tuberculosis [Carroll 2005a]
- C59S (unreactive toward 4-vinylpyridine labelling); Mycobacterium tuberculosis [Carroll 2005b]

Subunits:
- x * 28000, SDS-PAGE; Acidithiobacillus ferrooxidans [Zheng 2009]
- x * 52000, SDS-PAGE; Arabidopsis thaliana [Koprivova 2008]
- x * 70000 + x * 26000, SDS-PAGE; Desulfovibrio desulfuricans, Megalodesulfovibrio gigas [Odom 1991, Lampreia 1990]
- x * 72000 + x * 20000, SDS-PAGE; Desulfovibrio vulgaris [Bramlett 1975]
- dimer (2 * 80000, SDS-PAGE); archaebacterium [Speich 1988]
- dimer (alpha,beta, 1 * 75000 + 1 * 20000, SDS-PAGE); Desulfovibrio desulfuricans [Fritz 2000]
- heterodimer (1 * 18000 + 1 * 75000, containing one FAD per molecule and eight iron atoms arranged in two [4Fe-4S] clusters, SDS-PAGE); Desulfovibrio aminophilus [Lopez-Cortes 2005]
- heterodimer (1 * 70000 + 1 * 20000, SDS-PAGE (in denaturing gels, only the small subunit is visible because the large AprA subunit probably overlapped with the highly abundant a-subunit of reverse methylcoenzyme M reductase)); uncultured Desulfoarculaceae bacterium [Basen 2011]
- heterodimer (1 * 75000 + 1 * ?, X-ray crystallography); Desulfovibrio vulgaris [Ogata 2008]
- heterodimer (functional enzyme); Megalodesulfovibrio gigas [Fang 2011]
- heterohexamer (non-functional protein); Megalodesulfovibrio gigas [Fang 2011]
- heterotetramer (1 * 75000 + 1 * 20000, alpha2beta2 heterotetramer); Archaeoglobus fulgidus [Fritz 2005]
- hexamer (APSR comprises six alphabeta-heterodimers that form a hexameric structure, X-ray crystallography); Megalodesulfovibrio gigas [Chiang 2009]
- homodimer (2 * 27000, SDS-PAGE); Bacillus subtilis [Berndt 2004]
- homodimer (2 * 48000, non-reducing SDS-PAGE, 16% of the protein is present as a homodimer); Ulva intestinalis [Kim 2006]
- monomer (1 * 28513, analytical ultracentrifugation); Mycobacterium tuberculosis [Carroll 2005b]
- monomer (1 * 28700, ESI-FTICR mass spectrometry); Mycobacterium tuberculosis [Gao 2007]
- monomer (1 * 35000, SDS-PAGE, a homodimer can be formed in solution depending on the redox potential); Pseudomonas aeruginosa [Kim 2004]
- monomer (1 * 48000, non-reducing and reducing SDS-PAGE); Ulva intestinalis [Kim 2006]
- monomer (SDS-PAGE); Pseudomonas aeruginosa, Brassica juncea [Kim 2005, Minglin 2005]
- oligomer (2 * 80000 + 1 * 18500, alpha2beta structure, SDS-PAGE); Archaeoglobus fulgidus [Speich 1994]
- tetramer; Archaeoglobus fulgidus [Fritz 2002b]
- tetramer (alpha2beta2, 2 * 67800 + 2 * 25600, smallest catalytic active unit, SDS-PAGE); Desulfovibrio vulgaris [Fritz 2002b]
- tetramer (alpha2beta2, 2 * 73300 + 2 * 17100, SDS-PAGE); Archaeoglobus fulgidus [Dahl 2001]

Molecular weight:
- 160000 Da; Archaeoglobus fulgidus, Megalodesulfovibrio gigas [Lampreia 1994]
- 160000 Da (gel filtration); archaebacterium, Archaeoglobus fulgidus [Speich 1988, Dahl 2001]
- 170000 Da; Thiobacillus thioparus, Desulfovibrio desulfuricans, Desulfomicrobium baculatum, Desulfovibrio multispirans [Hatefi 1976, Lampreia 1994]
- 17100 Da (alpha2beta2, 2 * 73300 + 2 * 17100, SDS-PAGE); Archaeoglobus fulgidus [Dahl 2001]
- 175000 Da; Thermodesulfobacterium thermophilum [Lampreia 1994]
- 175000 Da (gel filtration); Desulfobulbus propionicus [Stille 1984]
- 18000 Da (1 * 18000 + 1 * 75000, containing one FAD per molecule and eight iron atoms arranged in two [4Fe-4S] clusters, SDS-PAGE); Desulfovibrio aminophilus [Lopez-Cortes 2005]
- 180000 Da; Thiobacillus denitrificans, Thiocapsa roseopersicina [Hatefi 1976]
- 180000 Da (gel filtration); Prosthecochloris vibrioformis [Khanna 1983]
- 18500 Da (2 * 80000 + 1 * 18500, alpha2beta structure, SDS-PAGE); Archaeoglobus fulgidus [Speich 1994]
- 186000 Da (smallest catalytic active subunit, also aggregations of 324000 Da and 569000 Da are detected, gel filtration); Desulfovibrio vulgaris [Fritz 2002b]
- 190000 Da (gel filtration); Desulfovibrio desulfuricans [Odom 1991]
- 20000 Da (1 * 70000 + 1 * 20000, SDS-PAGE (in denaturing gels, only the small subunit is visible because the large AprA subunit probably overlapped with the highly abundant a-subunit of reverse methylcoenzyme M reductase)); uncultured Desulfoarculaceae bacterium [Basen 2011]
- 20000 Da (1 * 75000 + 1 * 20000, alpha2beta2 heterotetramer); Archaeoglobus fulgidus [Fritz 2005]
- 20000 Da (MALDI-TOF mass spectrometry, C-terminal domain of EiAPR); Ulva intestinalis [Kim 2007]
- 20000 Da (alpha,beta, 1 * 75000 + 1 * 20000, SDS-PAGE); Desulfovibrio desulfuricans [Fritz 2000]
- 20000 Da (calculated from sequence of cDNA, C-terminal domain of EiAPR); Ulva intestinalis [Kim 2007]
- 20000 Da (x * 72000 + x * 20000, SDS-PAGE); Desulfovibrio vulgaris [Bramlett 1975]
- 200000 Da (estimation from sedimentation coefficient); Thiobacillus denitrificans [Taylor 1989]
- 210000 Da (gel filtration); Chlorobium limicola [Kirchhoff 1974]
- 220000 Da; Desulfovibrio vulgaris [Hatefi 1976, Odom 1991]
- 25600 Da (alpha2beta2, 2 * 67800 + 2 * 25600, smallest catalytic active unit, SDS-PAGE); Desulfovibrio vulgaris [Fritz 2002b]
- 26000 Da (x * 70000 + x * 26000, SDS-PAGE); Desulfovibrio desulfuricans, Megalodesulfovibrio gigas [Odom 1991, Lampreia 1990]
- 27000 Da (2 * 27000, SDS-PAGE); Bacillus subtilis [Berndt 2004]
- 28000 Da (SDS-PAGE); Acidithiobacillus ferrooxidans [Zheng 2009]
- 28350 Da (calculated average mass, determined on the elemental composition of the apoprotein plus the components in the metal center, assuming that all cysteines are in reduced form and the metal cluster has an oxidation state of zero); Mycobacterium tuberculosis [Gao 2007]
- 28360 Da (calculated from amino acid sequence); Mycobacterium tuberculosis [Gao 2007]
- 28513 Da (1 * 28513, analytical ultracentrifugation); Mycobacterium tuberculosis [Carroll 2005b]
- 28560 Da (calculated from amino acid sequence); Mycobacterium tuberculosis [Carroll 2005b]
- 28700 Da (1 * 28700, ESI-FTICR mass spectrometry); Mycobacterium tuberculosis [Gao 2007]
- 28700 Da (gel filtration); Mycobacterium tuberculosis [Carroll 2005a]
- 28710 Da (ESI-FTICR mass spectrometry); Mycobacterium tuberculosis [Gao 2007]
- 28710 Da (electrospray FT-ICR mass spectrometry); Mycobacterium tuberculosis [Carroll 2005a]
- 28710 Da (theoretical value based on the chemical formula); Mycobacterium tuberculosis [Gao 2007]
- 30470 Da (MALDI-TOF mass spectrometry, the enzyme used is a recombinant protein with 48 additional residues containing the His6 tag); Pseudomonas aeruginosa [Kim 2005]
- 35000 Da (SDS-PAGE); Pseudomonas aeruginosa [Kim 2004]
- 35430 Da (mass spectrometry); Pseudomonas aeruginosa [Kim 2004]
- 400000 Da (gel filtration); Megalodesulfovibrio gigas [Lampreia 1990]
- 439500 Da (equilibrium sedimentation); Desulfovibrio vulgaris [Bramlett 1975]
- 48000 Da (non-reducing and reducing SDS-PAGE); Ulva intestinalis [Kim 2006]
- 48700 Da (MALDI-TOF mass spectrometry, whole enzyme); Ulva intestinalis [Kim 2007]
- 48710 Da (calculated from sequence of cDNA, whole enzyme); Ulva intestinalis [Kim 2007]
- 52000 Da (SDS-PAGE); Arabidopsis thaliana [Koprivova 2008]
- 600000 Da (gel filtration, the majority of the protein is aggregated); Mycobacterium tuberculosis [Carroll 2005a]
- 67800 Da (alpha2beta2, 2 * 67800 + 2 * 25600, smallest catalytic active unit, SDS-PAGE); Desulfovibrio vulgaris [Fritz 2002b]
- 70000 Da (1 * 70000 + 1 * 20000, SDS-PAGE (in denaturing gels, only the small subunit is visible because the large AprA subunit probably overlapped with the highly abundant a-subunit of reverse methylcoenzyme M reductase)); uncultured Desulfoarculaceae bacterium [Basen 2011]
- 70000 Da (x * 70000 + x * 26000, SDS-PAGE); Desulfovibrio desulfuricans, Megalodesulfovibrio gigas [Odom 1991, Lampreia 1990]
- 72000 Da (x * 72000 + x * 20000, SDS-PAGE); Desulfovibrio vulgaris [Bramlett 1975]
- 73300 Da (alpha2beta2, 2 * 73300 + 2 * 17100, SDS-PAGE); Archaeoglobus fulgidus [Dahl 2001]
- 75000 Da (1 * 18000 + 1 * 75000, containing one FAD per molecule and eight iron atoms arranged in two [4Fe-4S] clusters, SDS-PAGE); Desulfovibrio aminophilus [Lopez-Cortes 2005]
- 75000 Da (1 * 75000 + 1 * 20000, alpha2beta2 heterotetramer); Archaeoglobus fulgidus [Fritz 2005]
- 75000 Da (1 * 75000 + 1 * ?, X-ray crystallography); Desulfovibrio vulgaris [Ogata 2008]
- 75000 Da (alpha,beta, 1 * 75000 + 1 * 20000, SDS-PAGE); Desulfovibrio desulfuricans [Fritz 2000]
- 80000 Da (2 * 80000 + 1 * 18500, alpha2beta structure, SDS-PAGE); Archaeoglobus fulgidus [Speich 1994]
- 80000 Da (2 * 80000, SDS-PAGE); archaebacterium [Speich 1988]
- 90000-124000 Da (dynamic light scattering); Desulfovibrio desulfuricans [Fritz 2000]
- 96000 Da (non-reducing SDS-PAGE, 16% of the protein was present as a homodimer); Ulva intestinalis [Kim 2006]

pH optimum:
- 7 (ferricyanide assay, phosphate buffer); Thiobacillus thioparus [Taylor 1994]
- 7-7.5 (oxidation of methyl viologen); Desulfovibrio vulgaris [Bramlett 1975]
- 7.2; Thiobacillus denitrificans [Taylor 1994]
- 7.2 (reaction with AMP, SO32- and ferricyanide); Thiobacillus denitrificans [Hatefi 1976]
- 7.4; Thiobacillus thioparus, Desulfovibrio desulfuricans, Megalodesulfovibrio gigas, Desulfovibrio vulgaris [Hatefi 1976, Lampreia 1990, Lampreia 1994]
- 7.4 (ferricyanide assay, Tris-HCl buffer); Thiobacillus thioparus [Taylor 1994]
- 7.4 (reaction with AMP, SO32- and ferricyanide); Desulfovibrio vulgaris [Hatefi 1976]
- 7.5; Desulfovibrio vulgaris, Maridesulfovibrio salexigens [Lampreia 1994]
- 7.5 (reaction with cytochrome c and UMP or CMP); Desulfovibrio vulgaris [Bramlett 1975]
- 7.6; Thermodesulfobacterium thermophilum [Lampreia 1994]
- 7.6 (assay at); Archaeoglobus fulgidus [Roth 2000]
- 7.7 (reaction with ferricyanide); Desulfobulbus propionicus [Stille 1984]
- 8; archaebacterium, Prosthecochloris vibrioformis, Archaeoglobus fulgidus [Speich 1988, Khanna 1983, Lampreia 1994]
- 8 (reaction with AMP, SO32- and ferricyanide); Thiocapsa roseopersicina [Hatefi 1976]
- 8 (reaction with ferricyanide); Thiocapsa roseopersicina [Trueper 1971]
- 8.5 (reaction with adenylyl sulfate and dithiothreitol); Arabidopsis thaliana [Setya 1996]
- 8.7; Chlorobium limicola [Kirchhoff 1974]
- 8.8 (reaction with cytochrome c); Desulfobulbus propionicus [Stille 1984]
- 9; Desulfovibrio vulgaris [Hatefi 1976]
- 9 (reaction with AMP, SO32- and cytochrome c); Thiocapsa roseopersicina [Hatefi 1976]
- 9 (reaction with cytochrome c); Thiocapsa roseopersicina [Trueper 1971]
- 9 (reaction with cytochrome c and IMP or GMP); Desulfovibrio vulgaris [Bramlett 1975]
- 9.5; Desulfovibrio vulgaris [Hatefi 1976]
- 9.5 (reaction with AMP, SO32- and cytochrome c); Thiobacillus thioparus [Hatefi 1976]
- 9.5 (reaction with cytochrome c and AMP); Desulfovibrio vulgaris [Bramlett 1975]
- 9.5 (reaction with cytochrome c as electron acceptor, Tris-HCl buffer); Thiobacillus thioparus [Taylor 1994]

Temperature optimum:
- 85 °C; archaebacterium [Speich 1988]

Temperature range:
- 70-90 °C (70°C: about 65% of maximal activity, 90°C: about 90% of maximal activity); archaebacterium [Speich 1988]

pI:
- 6.91; Ulva intestinalis [Kim 2007]

Thermal stability:
- 22 °C (2 h, more than 30% loss of activity); Chlorobium limicola [Kirchhoff 1974]
- 60 °C; Thiobacillus denitrificans [Taylor 1994]
- 60 °C (1 h, stable); Thiobacillus denitrificans [Taylor 1989]
- 60 °C (6 min, stable); Thiobacillus thioparus [Taylor 1994]
- 60 °C (heating for longer periods results in protein precipitation with simultaneous loss of activity); Chlorobium limicola [Kirchhoff 1974]
- 65 °C (5 min, complete loss of activity); Desulfobulbus propionicus [Stille 1984]
- 70 °C (2 min, 50% loss of activity); Chlorobium limicola [Kirchhoff 1974]
- 75 °C (thermotolerant up to); Thiobacillus denitrificans [Taylor 1989]

Stability:
- 30-50% loss of activity by repeated freezing and thawing; Chlorobium limicola [Kirchhoff 1974]
- enzyme is rapidly denatured by even micromolar concentrations of ferricyanide; Lemna minor [Kopriva 2001]
- total enzyme activity is significantly decreased by ammonium sulfate precipitation, leaving 20% of the initial activity in the supernatant; uncultured Desulfoarculaceae bacterium [Basen 2011]
- unstable to air with a half-life of 12 min, the 4Fe-4S cluster is converted into a 2Fe-2S form; Bacillus subtilis [Berndt 2004]

Storage:
- -18°C, 88-90% loss of activity after 1 week, 68% loss of activity after 16 days, in presence of 50% glycerol, 46% loss of activity after 16 days; Desulfobulbus propionicus [Stille 1984]
- -20°C, much loss of activity after 30 days; Megalodesulfovibrio gigas [Lampreia 1990]
- -20°C, stable for several weeks; Chlorobium limicola [Kirchhoff 1974]
- 4°C, continous loss of activity; Lemna minor [Kopriva 2001]
- 4°C, continous loss of activity, precipitation after 2-3 days; Arabidopsis thaliana [Kopriva 2001]
- 4°C, more than 2 days, more than 30% loss of activity; Chlorobium limicola [Kirchhoff 1974]
- 4°C, more than 20% loss of activity after 8 h; Desulfobulbus propionicus [Stille 1984]
- 5°C, 5 days, 20% loss of activity; Thiobacillus thioparus [Taylor 1994]
- frozen, protein concentration above 5 mg/ml, stable for several months; Thiobacillus denitrificans [Taylor 1994]

Enzyme: EC 1.8.99.2: adenylyl-sulfate reductase.

References:
[Hatefi 1976] Hatefi, Y.; Stiggall, D.L. Metal-containing flavoprotein dehydrogenases (1976), The Enzymes, 3rd Ed. (Boyer, P. D. , ed. ), 13, 175-297.
[Setya 1996] Setya, A.; Murillo, M.; Leustek, T. Sulfate reduction in higher plants: Molecular evidence for a novel 5'-adenylylsulfate reductase (1996), Proc. Natl. Acad. Sci. USA, 93, 13383-13388.
[Prior 1999] Prior, A.; Uhrig, J.F.; Heins, L.; Wiesmann, A.; Lillig, C.H.; Stoltze, C.; Soll, J.; Schwenn, J.D. Structural and kinetic properties of adenylyl sulfate reductase from Catharanthus roseus cell cultures (1999), Biochim. Biophys. Acta, 1430, 25-38.
[Odom 1991] Odom, J.M.; Jessie, K.; Knodel, E.; Emptage, M. Immunological cross-reactivities of adenosine-5'-phosphate reductases from sulfate-reducing and sulfide-oxidizing bacteria (1991), Appl. Environ. Microbiol., 57, 727-733.
[Lampreia 1990] Lampreia, J.; Moura, I.; Teixeira, M.; Peck, H.D.; LeGall, J.; Huynh, B.H.; Moura, J.J.G. The active centers of adenylylsulfate reductase from Desulfovibrio gigas. Characterization and spectroscopic studies (1990), Eur. J. Biochem., 188, 653-664.
[Taylor 1989] Taylor, B.F. Thermotolerance of adenylsulfate reductase from Thiobacillus denitrificans (1989), FEMS Microbiol. Lett., 59, 351-354.
[Kremer 1988] Kremer, D.R.; Veenhuis, M.; Fauque, G.; Peck, H.D.; LeGall, J.; Lampreia, J.; Moura, J.J.G.; Hansen, T.A. Immunocytochemical localization of APS reductase and bisulfite reductase in three Desulfovibrio species (1988), Arch. Microbiol., 150, 296-301.
[Speich 1988] Speich, N.; Trueper, H.G. Adenylylsulphate reductase in a dissimilatory sulphate-reducing archaebacterium (1988), J. Gen. Microbiol., 134, 1419-1425.
[Stille 1984] Stille, W.; Trueper, H.G. Adenylylsulfate reductase in some new sulfate-reducing bacteria (1984), Arch. Microbiol., 137, 145-150.
[Khanna 1983] Khanna, S.; Nicholas, D.J.D. Substrate phosphorylation in Chlorobium vibrioforme f. sp. thiosulfatophilum (1983), J. Gen. Microbiol., 129, 1365-1370.
[Odom 1981] Odom, J.M.; Peck, H.D. Localization of dehydrogenases, reductases, and electron transfer components in the sulfate-reducing bacterium Desulfovibrio gigas (1981), J. Bacteriol., 147, 161-169.
[Badziong 1980] Badziong, W.; Thauer, R.K. Vectorial electron transport in Desulfovibrio vulgaris (Marburg) growing on hydrogen plus sulfate as sole energy source (1980), Arch. Microbiol., 125, 167-174.
[Schwenn 1979] Schwenn, J.D.; Biere, M. APS-reductase activity in the chromophores of Chromatium vinosum strain D (1979), FEMS Microbiol. Lett., 6, 19-22.
[Kobayashi 1975] Kobayashi, K.; Morisawa, Y.; Ishituka, T.; Ishimoto, M. Biochemical studies on sulfate-reducing bacteria. XIV. Enzyme levels of adenylylsulfate reductase, inorganic pyrophosphatase, sulfite reductase, hydrogenase, and adenosine triphosphatase in cells grown on sulfate, sulfite, and thiosulfate (1975), J. Biochem., 78, 1079-1085.
[Bramlett 1975] Bramlett, R.N.; Peck, H.D. Some physical and kinetic properties of adenylyl sulfate reductase from Desulfovibrio vulgaris (1975), J. Biol. Chem., 250, 2979-2986.
[Kirchhoff 1974] Kirchhoff, J.; Trueper, H.G. Adenylylsulfate reductase of Chlorobium limicola (1974), Arch. Microbiol., 100, 115-120.
[Trueper 1971] Trueper, H.G.; Rogers, L.A. Purification and properties of adenylyl sulfate reductase from phototrophic sulfur bacterium, Thiocapsa roseopersicina (1971), J. Bacteriol., 108, 1112-1121.
[Fritz 2000] Fritz, G.; Buchert, T.; Huber, H.; Stetter, K.O.; Kroneck, P.M.H. Adenylylsulfate reductases from archaea and bacteria are 1:1 alphabeta-heterodimeric iron-sulfur flavoenzymes - high similarity of molecular properties emphasizes their central role in sulfur metabolism (2000), FEBS Lett., 473, 63-66.
[Kopriva 2001] Kopriva, S.; Buchert, T.; Fritz, G.; Suter, M.; Weber, M.; Benda, R.; Schaller, J.; Feller, U.; Schurmann, P.; Schunemann, V.; Trautwein, A.X.; Kroneck, P.M.; Brunold, C. Plant adenosine 5'-phosphosulfate reductase is a novel iron-sulfur protein (2001), J. Biol. Chem., 276, 42881-42886.
[Rotte 2000] Rotte, C.; Leustek, T. Differential subcellular localization and expression of ATP sulfurylase and 5'-adenylylsulfate reductase during ontogenesis of Arabidopsis leaves indicates that cytosolic and plastid forms of ATP sulfurylase may have specialized functions (2000), Plant Physiol., 124, 715-724.
[Fritz 2002b] Fritz, G.; Buchert, T.; Kroneck, P.M.H. The function of the [4Fe-4S] clusters and FAD in bacterial and archaeal adenylylsulfate reductases: evidence for flavin-catalyzed reduction of adenosine 5'-phosphosulfate (2002), J. Biol. Chem., 277, 26066-26073.
[Dahl 2001] Dahl, C.; Truper, H.G. Sulfite reductase and APS reductase from Archaeoglobus fulgidus (2001), Methods Enzymol., 331, 427-441.
[Taylor 1994] Taylor, B.F. Adenylylsulfate reductases from thiobacilli (1994), Methods Enzymol., 243, 393-400.
[Lampreia 1994] Lampreia, J.; Pereira, A.S.; Moura, J.J.G. Adenylylsulfate reductases from sulfate-reducing bacteria (1994), Methods Enzymol., 243, 241-260.
[Kim 2004] Kim, S.K.; Rahman, A.; Bick, J.A.; Conover, R.C.; Johnson, M.K.; Mason, J.T.; Hirasawa, M.; Leustek, T.; Knaff, D.B. Properties of the cysteine residues and iron-sulfur cluster of the assimilatory 5'-adenylyl sulfate reductase from Pseudomonas aeruginosa (2004), Biochemistry, 43, 13478-13486.
[Berndt 2004] Berndt, C.; Lillig, C.H.; Wollenberg, M.; Bill, E.; Mansilla, M.C.; de Mendoza, D.; Seidler, A.; Schwenn, J.D. Characterization and reconstitution of a 4Fe-4S adenylyl sulfate/phosphoadenylyl sulfate reductase from Bacillus subtilis (2004), J. Biol. Chem., 279, 7850-7855.
[Carroll 2005a] Carroll, K.S.; Gao, H.; Chen, H.; Leary, J.A.; Bertozzi, C.R. Investigation of the iron-sulfur cluster in Mycobacterium tuberculosis APS reductase: implications for substrate binding and catalysis (2005), Biochemistry, 44, 14647-14657.
[Kim 2006] Kim, S.K.; Rahman, A.; Conover, R.C.; Johnson, M.K.; Mason, J.T.; Gomes, V.; Hirasawa, M.; Moore, M.L.; Leustek, T.; Knaff, D.B. Properties of the cysteine residues and the iron-sulfur cluster of the assimilatory 5-adenylyl sulfate reductase from Enteromorpha intestinalis (2006), Biochemistry, 45, 5010-5018.
[Kim 2007] Kim, S.K.; Gomes, V.; Gao, Y.; Chandramouli, K.; Johnson, M.K.; Knaff, D.B.; Leustek, T. The two-domain structure of 5-adenylylsulfate (APS) reductase from Enteromorpha intestinalis is a requirement for efficient APS reductase activity (2007), Biochemistry, 46, 591-601.
[Kim 2005] Kim, S.; Rahman, A.; Mason, J.T.; Hirasawa, M.; Conover, R.C.; Johnson, M.K.; Miginiac-Maslow, M.; Keryer, E.; Knaff, D.B.; Leustek, T. The interaction of 5-adenylylsulfate reductase from Pseudomonas aeruginosa with its substrates (2005), Biochim. Biophys. Acta, 1710, 103-112.
[Lopez-Cortes 2005] Lopez-Cortes, A.; Bursakov, S.; Figueiredo, A.; Thapper, A.E.; Todorovic, S.; Moura, J.J.; Ollivier, B.; Moura, I.; Fauque, G. Purification and preliminary characterization of tetraheme cytochrome c3 and adenylylsulfate reductase from the peptidolytic sulfate-reducing bacterium Desulfovibrio aminophilus DSM 12254 (2005), Bioinorg. Chem. Appl., 3, 81-91.
[Minglin 2005] Minglin, L.; Yuxiu, Z.; Tuanyao, C. Identification of genes up-regulated in response to Cd exposure in Brassica juncea L (2005), Gene, 363, 151-158.
[Gao 2007] Gao, H.; Leary, J.; Carroll, K.S.; Bertozzi, C.R.; Chen, H. Noncovalent Complexes of APS Reductase from M. tuberculosis: Delineating a Mechanistic Model Using ESI-FTICR MS (2007), J. Am. Soc. Mass Spectrom., 18, 167-178.
[Fritz 2005] Fritz, G.; Einsle, O.; Rudolf, M.; Schiffer, A.; Kroneck, P.M. Key bacterial multi-centered metal enzymes involved in nitrate and sulfate respiration (2005), J. Mol. Microbiol. Biotechnol., 10, 223-233.
[Lee 2005] Lee, S. Cysteine does not repress adenosine-5-phosphosulfate reductase through its conversion to either sulfate or glutathione (2005), J. Plant Biol., 48, 57-63.
[Carroll 2005b] Carroll, K.S.; Gao, H.; Chen, H.; Stout, C.D.; Leary, J.A.; Bertozzi, C.R. A conserved mechanism for sulfonucleotide reduction (2005), PLoS Biol., 3, 1418-1435.
[Koralewska 2008] Koralewska, A.; Buchner, P.; Stuiver, C.E.; Posthumus, F.S.; Kopriva, S.; Hawkesford, M.J.; De Kok, L.J. Expression and activity of sulfate transporters and APS reductase in curly kale in response to sulfate deprivation and re-supply (2008), J. Plant Physiol., 166, 168-179.
[Koprivova 2008] Koprivova, A.; North, K.A.; Kopriva, S. Complex signaling network in regulation of adenosine 5-phosphosulfate reductase by salt stress in Arabidopsis roots (2008), Plant Physiol., 146, 1408-1420.
[Ogata 2008] Ogata, H.; Goenka Agrawal, A.; Kaur, A.P.; Goddard, R.; Gaertner, W.; Lubitz, W. Purification, crystallization and preliminary X-ray analysis of adenylylsulfate reductase from Desulfovibrio vulgaris Miyazaki F (2008), Acta Crystallogr. Sect. F, 64, 1010-1012.
[Zheng 2009] Zheng, C.; Zhang, Y.; Liu, Y.; Wu, A.; Xia, L.; Zeng, J.; Liu, J.; Qiu, G. Characterization and reconstitute of a [Fe4S4] adenosine 5-phosphosulfate reductase from Acidithiobacillus ferrooxidans (2009), Curr. Microbiol., 58, 586-592.
[Chiang 2009] Chiang, Y.L.; Hsieh, Y.C.; Fang, J.Y.; Liu, E.H.; Huang, Y.C.; Chuankhayan, P.; Jeyaraman, J.; Liu, M.Y.; Chan, S.I.; Chen, C.J. Crystal structure of adenylylsulfate reductase from Desulfovibrio gigas suggests a potential self-regulation mechanism involving the C-terminus of the beta-subunit (2009), J. Bacteriol., 191, 7597-7608.
[Roth 2000] Roth, A.; Fritz, G.; Buechert, T.; Huber, H.; Stetter, K.O.; Ermler, U.; Kroneck, P.M. Crystallization and preliminary X-ray analysis of adenylylsulfate reductase from Archaeoglobus fulgidus (2000), Acta Crystallogr. Sect. D, 56, 1673-1675.
[Lampreia 1991] Lampreia, J.; Fauque, G.; Speich, N.; Dahl, C.; Moura, I.; Trueper, H.G.; Moura, J.J. Spectroscopic studies on APS reductase isolated from the hyperthermophilic sulfate-reducing archaebacterium Archaeglobus fulgidus (1991), Biochem. Biophys. Res. Commun., 181, 342-347.
[Speich 1994] Speich, N.; Dahl, C.; Heisig, P.; Klein, A.; Lottspeich, F.; Stetter, K.O.; Trueper, H.G. Adenylylsulphate reductase from the sulphate-reducing archaeon Archaeoglobus fulgidus: cloning and characterization of the genes and comparison of the enzyme with other iron-sulphur flavoproteins (1994), Microbiology, 140, 1273-1284.
[Fang 2011] Fang, J.; Chiang, Y.; Hsieh, Y.; Wang, V.; Huang, Y.; Chuankhayan, P.; Yang, M.; Liu, M.; Chan, S.; Chen, C. Crystallization of adenylylsulfate reductase from Desulfovibrio gigas: A strategy based on controlled protein oligomerization (2011), Cryst. Growth Des., 11, 2127-2134.
[Basen 2011] Basen, M.; Krueger, M.; Milucka, J.; Kuever, J.; Kahnt, J.; Grundmann, O.; Meyerdierks, A.; Widdel, F.; Shima, S. Bacterial enzymes for dissimilatory sulfate reduction in a marine microbial mat (Black Sea) mediating anaerobic oxidation of methane (2011), Environ. Microbiol., 13, 1370-1379.
[Krumholz 2013] Krumholz, L.R.; Wang, L.; Beck, D.A.; Wang, T.; Hackett, M.; Mooney, B.; Juba, T.R.; McInerney, M.J.; Meyer, B.; Wall, J.D.; Stahl, D.A. Membrane protein complex of APS reductase and Qmo is present in Desulfovibrio vulgaris and Desulfovibrio alaskensis (2013), Microbiology, 159, 2162-2168 .
[Tong 2014] Tong, Z.; Xie, C.; Ma, L.; Liu, L.; Jin, Y.; Dong, J.; Wang, T. Co-expression of bacterial aspartate kinase and adenylylsulfate reductase genes substantially increases sulfur amino acid levels in transgenic alfalfa (Medicago sativa L.) (2014), PLoS ONE, 9, e88310 .
[Kushkevych 2020] Kushkevych, I.; Abdulina, D.; Kovac, J.; Dordevic, D.; Vitezova, M.; Iutynska, G.; Rittmann, S.K.R. Adenosine-5'-phosphosulfate- and sulfite reductases activities of sulfate-reducing bacteria from various environments (2020), Biomolecules, 10, 1-15 .
[Sim 2019] Sim, M.S.; Ogata, H.; Lubitz, W.; Adkins, J.F.; Sessions, A.L.; Orphan, V.J.; McGlynn, S.E. Role of APS reductase in biogeochemical sulfur isotope fractionation (2019), Nat. Commun., 10, 44 .